Butirosin and neomycin biosynthesis in Acinetobacter baumannii ATCC 19606 = CIP 70.34 = JCM 6841
Subsystem of Curated model of A. baumannii ATCC 19606 (BioModels MODEL2406250008), a genome-scale metabolic model of Acinetobacter baumannii ATCC 19606 = CIP 70.34 = JCM 6841. It holds 1 reaction and 1 gene.

1. FMNH2:NADP+ oxidoreductase (R05706), EC 1.5.1.38, 1.5.1.39, 1.5.1.-
   NADP+ + Reduced FMN ⇌ NADPH + FMN + H+  (cytoplasm)
   Genes: PROKKA_01203